RHEA:11672: aminodeoxychorismate synthase

Enzyme classification: EC 2.6.1.85, aminodeoxychorismate synthase
Equation: chorismate + L-glutamine = 4-amino-4-deoxychorismate + L-glutamate
Left side:
- chorismate [chorismate(2−)]: CHEBI:29748; formula C10H8O6, charge -2; SMILES C=C(O[C@@H]1C=C(C(=O)[O-])C=C[C@H]1O)C(=O)[O-]
- L-glutamine [L-glutamine zwitterion]: CHEBI:58359; formula C5H10N2O3, charge 0; SMILES NC(=O)CC[C@H]([NH3+])C(=O)[O-]
Right side:
- 4-amino-4-deoxychorismate [4-amino-4-deoxychorismate(1−)]: CHEBI:58406; formula C10H10NO5, charge -1; SMILES C=C(O[C@@H]1C=C(C(=O)[O-])C=C[C@H]1[NH3+])C(=O)[O-]
- L-glutamate [L-glutamate(1−)]: CHEBI:29985; formula C5H8NO4, charge -1; SMILES [NH3+][C@@H](CCC(=O)[O-])C(=O)[O-]
Reaction SMILES (left to right): C=C(O[C@@H]1C=C(C(=O)[O-])C=C[C@H]1O)C(=O)[O-].NC(=O)CC[C@H]([NH3+])C(=O)[O-]>>C=C(O[C@@H]1C=C(C(=O)[O-])C=C[C@H]1[NH3+])C(=O)[O-].[NH3+][C@@H](CCC(=O)[O-])C(=O)[O-]
Status: approved, chemically balanced.
Gene Ontology function: GO:0046820 aminodeoxychorismate synthase activity
Cross-references: M-CSA M0283; EcoCyc PABASYN-RXN; MetaCyc PABASYN-RXN; KEGG R01716
Comment: Multi-step reaction: RHEA:15889 and RHEA:55684 RHEA:11672 part of RHEA:69528

Enzymes curated in Swiss-Prot (20 proteins, 15 organisms):
- Arabidopsis thaliana (Mouse-ear cress): ADCS, Aminodeoxychorismate synthase, chloroplastic (Q8LPN3; experimental; PMID:14745019, PMID:16466344, PMID:20851095)
- Bacillus subtilis (strain 168): pabA, Aminodeoxychorismate/anthranilate synthase component 2 (P28819; curator inference; PMID:2123867); pabB, Aminodeoxychorismate synthase component 1 (P28820; experimental; PMID:19275258)
- Escherichia coli (strain K12): pabA, Aminodeoxychorismate synthase component 2 (P00903; physiological direction left-to-right; experimental; PMID:7592344, PMID:4914080); pabB, Aminodeoxychorismate synthase component 1 (P05041; experimental; PMID:16605270, PMID:2251281)
- Solanum lycopersicum (Tomato) (Lycopersicon esculentum): ADCS, Aminodeoxychorismate synthase, chloroplastic (Q6TAS3; experimental; PMID:14745019)
- Klebsiella aerogenes (Enterobacter aerogenes): pabA, Aminodeoxychorismate synthase component 2 (P06194); pabB, Aminodeoxychorismate synthase component 1 (P12679)
- Lactococcus lactis subsp. lactis (Streptococcus lactis): pabB, Aminodeoxychorismate synthase component 1 (P27629)
- Oryza sativa subsp. japonica (Rice): ADCS, Probable aminodeoxychorismate synthase, chloroplastic (Q5Z856)
- Saccharomyces cerevisiae (strain ATCC 204508 / S288c) (Baker's yeast): ABZ1, Aminodeoxychorismate synthase (P37254; curator inference; PMID:8346682)
- Salmonella typhimurium (strain LT2 / SGSC1412 / ATCC 700720): pabA, Aminodeoxychorismate synthase component 2 (P06193); pabB, Aminodeoxychorismate synthase component 1 (P12680)
- Schizosaccharomyces pombe (strain 972 / ATCC 24843) (Fission yeast): SPBP8B7.29, Putative aminodeoxychorismate synthase (O94277)
- Serratia marcescens: pabA, Aminodeoxychorismate synthase component 2 (P06195)
- Streptomyces griseus: pabAB, Aminodeoxychorismate synthase (P32483; physiological direction left-to-right; by similarity; PMID:11782498)
- Streptomyces lividans: Aminodeoxychorismate synthase component 2 (P27627); pabB, Aminodeoxychorismate synthase component 1 (P27630)
- Streptomyces pristinaespiralis: papA, Aminodeoxychorismate synthase (P72539; physiological direction left-to-right; by similarity; PMID:9044253)
- Streptomyces venezuelae (strain ATCC 10712 / CBS 650.69 / DSM 40230 / JCM 4526 / NBRC 13096 / PD 04745): cmlB, Aminodeoxychorismate synthase (F2RB79; physiological direction left-to-right; by similarity; PMID:8704974)

Literature: PMID:20851095, PMID:19275258, PMID:2251281, PMID:16605270, PMID:16466344, PMID:14745019, PMID:7592344
